Chloroquine (part 3 of 5)
Homo sapiens, Comparative Toxicogenomics Database, MeSH D002738

- 6-hydroxy-2,5,7,8-tetramethylchroman-2-carboxylic acid inhibits the reaction [dactolisib promotes the reaction [Chloroquine results in increased apoptotic process]], in Brain, Cell Line, Tumor (PMID 23151917)
- Acetylcysteine inhibits the reaction [Chloroquine promotes the reaction [dactolisib results in increased apoptotic process]], in Brain, Cell Line, Tumor (PMID 23151917)
- Acetylcysteine inhibits the reaction [dactolisib promotes the reaction [Chloroquine results in increased apoptotic process]], in Brain, Cell Line, Tumor (PMID 23151917)
- aloxistatin inhibits the reaction [Chloroquine promotes the reaction [dactolisib results in increased apoptotic process]], in Brain, Cell Line, Tumor (PMID 23151917)
- aloxistatin inhibits the reaction [Chloroquine results in increased apoptotic process], in Brain, Cell Line, Tumor (PMID 23151917)
- aloxistatin inhibits the reaction [dactolisib promotes the reaction [Chloroquine results in increased apoptotic process]], in Brain, Cell Line, Tumor (PMID 23151917)
- bafilomycin A1 inhibits the reaction [Chloroquine promotes the reaction [dactolisib results in increased apoptotic process]], in Brain, Cell Line, Tumor (PMID 23151917)
- bafilomycin A1 inhibits the reaction [dactolisib promotes the reaction [Chloroquine results in increased apoptotic process]], in Brain, Cell Line, Tumor (PMID 23151917)
- BCL2 protein inhibits the reaction [Chloroquine promotes the reaction [dactolisib results in increased apoptotic process]], in Brain, Cell Line, Tumor (PMID 23151917)
- BCL2 protein inhibits the reaction [Chloroquine results in increased apoptotic process], in B-Lymphocytes, Cell Line (PMID 8891335)
- BCL2 protein inhibits the reaction [Chloroquine results in increased apoptotic process], in Myeloid Cells, Cell Line (PMID 8891335)
- BCL2 protein inhibits the reaction [Chloroquine results in increased apoptotic process], in Brain, Cell Line, Tumor (PMID 23151917)
- BCL2 protein inhibits the reaction [dactolisib promotes the reaction [Chloroquine results in increased apoptotic process]], in Brain, Cell Line, Tumor (PMID 23151917)
- [BCR protein co-treated with Chloroquine] affects apoptotic process, in K562 Cells (PMID 23211037)
- [BCR protein mutant form co-treated with Chloroquine] affects apoptotic process, in K562 Cells (PMID 23211037)
- benzyloxycarbonylvalyl-alanyl-aspartyl fluoromethyl ketone inhibits the reaction [Chloroquine results in increased apoptotic process], in Brain, Cell Line, Tumor (PMID 23151917)
- benzyloxycarbonylvalyl-alanyl-aspartyl fluoromethyl ketone inhibits the reaction [dactolisib promotes the reaction [Chloroquine results in increased apoptotic process]], in Brain, Cell Line, Tumor (PMID 23151917)
- CA 074 methyl ester inhibits the reaction [Chloroquine promotes the reaction [dactolisib results in increased apoptotic process]], in Brain, Cell Line, Tumor (PMID 23151917)
- CA 074 methyl ester inhibits the reaction [Chloroquine results in increased apoptotic process], in Brain, Cell Line, Tumor (PMID 23151917)
- CA 074 methyl ester inhibits the reaction [dactolisib promotes the reaction [Chloroquine results in increased apoptotic process]], in Brain, Cell Line, Tumor (PMID 23151917)
- [Chloroquine co-treated with vandetanib] results in increased apoptotic process, in Brain, Cell Line, Tumor (PMID 23799852)
- Chloroquine inhibits the reaction [alpinetin inhibits the reaction [TNF protein results in increased apoptotic process]], in Caco-2 Cells (PMID 31676321)
- Chloroquine inhibits the reaction [alpinetin inhibits the reaction [TNF protein results in increased apoptotic process]], in Colon, Cell Line (PMID 31676321)
- Chloroquine inhibits the reaction [doramectin results in increased apoptotic process], in Brain, Cell Line, Tumor (PMID 35137919)
- [Chloroquine inhibits the reaction [flavokawain B results in increased cellular senescence]] which results in increased apoptotic process, in Neurons, Cell Line, Tumor (PMID 30025493)
- Chloroquine inhibits the reaction [formosanin C results in increased apoptotic process], in Lung, Cell Line, Tumor (PMID 27180204)
- Chloroquine inhibits the reaction [ovatodiolide results in increased apoptotic process], in K562 Cells (PMID 38000454)
- Chloroquine inhibits the reaction [Sirolimus promotes the reaction [dorsomorphin results in increased apoptotic process]], in U937 Cells (PMID 31900833)
- Chloroquine promotes the reaction [ABBV-744 results in increased apoptotic process], in Stomach, Cell Line, Tumor (PMID 37769529)
- Chloroquine promotes the reaction [Arsenic Trioxide results in increased apoptotic process], in B-Lymphocytes, Cell Line, Tumor (PMID 30338810)
- Chloroquine promotes the reaction [aumolertinib results in increased apoptotic process], in Lung, Cell Line, Tumor (PMID 34219533)
- Chloroquine promotes the reaction [CX 5461 results in increased apoptotic process], in HL-60 Cells (PMID 32799625)
- Chloroquine promotes the reaction [CX 5461 results in increased apoptotic process], in THP-1 Cells (PMID 32799625)
- Chloroquine promotes the reaction [CX 5461 results in increased apoptotic process], in Macrophages, Cell Line, Tumor (PMID 32799625)
- Chloroquine promotes the reaction [dactolisib results in increased apoptotic process], in Brain, Cell Line, Tumor (PMID 23151917)
- Chloroquine promotes the reaction [Fenretinide results in increased apoptotic process], in HeLa Cells (PMID 20637870)
- Chloroquine promotes the reaction [fosbretabulin results in increased apoptotic process], in Bone and Bones, Cell Line, Tumor (PMID 28906492)
- [Chloroquine promotes the reaction [fosbretabulin results in increased apoptotic process]] which affects G0 to G1 transition, in Bone and Bones, Cell Line, Tumor (PMID 28906492)
- Chloroquine promotes the reaction [[Gefitinib co-treated with Cisplatin] results in increased apoptotic process], in Lung, Cell Line, Tumor (PMID 25979647)
- Chloroquine promotes the reaction [palmitoyl glycerol results in increased apoptotic process], in A549 Cells (PMID 37466199)
- Chloroquine promotes the reaction [palmitoyl glycerol results in increased apoptotic process], in Lung, Cell Line, Tumor (PMID 37466199)
- Chloroquine promotes the reaction [SC-66 compound results in increased apoptotic process], in Urinary Bladder, Cell Line, Tumor (PMID 37741534)
- Chloroquine promotes the reaction [triciribine results in increased apoptotic process], in T-Lymphocytes (PMID 20857426)
- Chloroquine promotes the reaction [tris(1,3-dichloro-2-propyl)phosphate results in increased apoptotic process], in Neurons, Cell Line, Tumor (PMID 28025121)
- Chloroquine promotes the reaction [vandetanib results in increased apoptotic process], in Brain, Cell Line, Tumor (PMID 23799852)
- Chloroquine promotes the reaction [Vorinostat results in increased apoptotic process], in Myeloid Cells, Cell Line, Tumor (PMID 17495516)
- [Chloroquine results in decreased autophagy] promotes the reaction [Vorinostat results in increased apoptotic process], in Jurkat Cells (PMID 20543569)
- Chloroquine results in increased apoptotic process, in K562 Cells (PMID 20699667)
- Chloroquine results in increased apoptotic process, in Breast, Cell Line, Tumor (PMID 12243503)
- Chloroquine results in increased apoptotic process, in B-Lymphocytes, Cell Line (PMID 8891335)
- Chloroquine results in increased apoptotic process, in B-Lymphocytes, Cell Line, Tumor (PMID 30338810)
- Chloroquine results in increased apoptotic process, in Brain, Cell Line, Tumor (PMID 23151917)
- Chloroquine results in increased apoptotic process, in Bone and Bones, Cell Line, Tumor (PMID 28906492)
- [Chloroquine results in increased apoptotic process] which affects G0 to G1 transition, in Bone and Bones, Cell Line, Tumor (PMID 28906492)
- [Chloroquine results in increased cellular response to cisplatin] which results in increased apoptotic process, in A549 Cells (PMID 36336710)
- [Chloroquine results in increased susceptibility to Imatinib Mesylate] which results in increased apoptotic process, in K562 Cells (PMID 29890129)
- CTSD protein promotes the reaction [[Chloroquine co-treated with Vorinostat] results in increased apoptotic process], in Myeloid Cells, Cell Line, Tumor (PMID 17495516)
- Cyclosporine inhibits the reaction [Chloroquine results in increased apoptotic process], in B-Lymphocytes, Cell Line (PMID 8891335)
- dactolisib promotes the reaction [Chloroquine results in increased apoptotic process], in Brain, Cell Line, Tumor (PMID 23151917)
- [Everolimus co-treated with Chloroquine] results in increased apoptotic process, in Brain, Cell Line, Tumor (PMID 23151917)
- [Gefitinib co-treated with Chloroquine] results in increased apoptotic process, in Lung, Cell Line, Tumor (PMID 25979647)
- NDRG1 protein affects the reaction [Chloroquine promotes the reaction [fosbretabulin results in increased apoptotic process]], in Bone and Bones, Cell Line, Tumor (PMID 28906492)
- NDRG1 protein affects the reaction [[Chloroquine promotes the reaction [fosbretabulin results in increased apoptotic process]] which affects G0 to G1 transition], in Bone and Bones, Cell Line, Tumor (PMID 28906492)
- NDRG1 protein affects the reaction [Chloroquine results in increased apoptotic process], in Bone and Bones, Cell Line, Tumor (PMID 28906492)
- NDRG1 protein affects the reaction [[Chloroquine results in increased apoptotic process] which affects G0 to G1 transition], in Bone and Bones, Cell Line, Tumor (PMID 28906492)
- necrostatin-1 inhibits the reaction [dactolisib promotes the reaction [Chloroquine results in increased apoptotic process]], in Brain, Cell Line, Tumor (PMID 23151917)
- NVP-BKM120 affects the reaction [Chloroquine results in increased apoptotic process], in Brain, Cell Line, Tumor (PMID 23151917)
- pepstatin inhibits the reaction [Chloroquine promotes the reaction [dactolisib results in increased apoptotic process]], in Brain, Cell Line, Tumor (PMID 23151917)
- pepstatin inhibits the reaction [Chloroquine results in increased apoptotic process], in Brain, Cell Line, Tumor (PMID 23151917)
- pepstatin inhibits the reaction [dactolisib promotes the reaction [Chloroquine results in increased apoptotic process]], in Brain, Cell Line, Tumor (PMID 23151917)
- [Sirolimus co-treated with Chloroquine] results in increased apoptotic process, in Brain, Cell Line, Tumor (PMID 23151917)
- Tacrolimus inhibits the reaction [Chloroquine results in increased apoptotic process], in B-Lymphocytes, Cell Line (PMID 8891335)
- TP53 affects the reaction [Chloroquine results in increased apoptotic process], in Breast, Cell Line, Tumor (PMID 12243503)
- [ABBV-744 co-treated with Chloroquine] results in increased autolysosome, in Stomach, Cell Line, Tumor (PMID 37769529)
- Chloroquine promotes the reaction [[aumolertinib affects autophagosome assembly] which results in increased autolysosome], in Lung, Cell Line, Tumor (PMID 34219533)
- Chloroquine promotes the reaction [sepantronium results in increased autolysosome], in K562 Cells (PMID 31837377)
- Chloroquine inhibits the reaction [dactolisib results in increased autophagic cell death], in Urinary Bladder, Urothelium, Cell Line, Tumor (PMID 23651616)
- Chloroquine inhibits the reaction [salvin results in increased autophagic cell death], in Hep G2 Cells (PMID 25178877)
- [ABBV-744 co-treated with Chloroquine] results in increased autophagosome, in Stomach, Cell Line, Tumor (PMID 37769529)
- Chloroquine promotes the reaction [[aumolertinib affects autophagosome assembly] which results in increased autophagosome], in Lung, Cell Line, Tumor (PMID 34219533)
- Chloroquine promotes the reaction [[[venetoclax co-treated with WEHI-539] results in increased autophagy] which results in increased autophagosome], in U937 Cells (PMID 35561756)
- Chloroquine results in increased autophagosome, in Stomach, Cell Line, Tumor (PMID 37769529)
- Chloroquine inhibits the reaction [[THRA protein co-treated with Triiodothyronine] results in increased autophagosome assembly], in Hep G2 Cells (PMID 24262987)
- Chloroquine promotes the reaction [[Gefitinib co-treated with Cisplatin] results in increased autophagosome assembly], in Lung, Cell Line, Tumor (PMID 25979647)
- Chloroquine promotes the reaction [[Simvastatin co-treated with Metformin] results in increased autophagosome assembly], in Prostate, Cell Line, Tumor (PMID 25412314)
- Chloroquine results in increased autophagosome assembly, in Urinary Bladder, Cell Line, Tumor (PMID 26853465)
- [Chloroquine co-treated with allyl sulfide] results in decreased autophagosome-lysosome fusion, in Hep G2 Cells (PMID 37209385)
- [Chloroquine co-treated with allyl sulfide] results in decreased autophagosome-lysosome fusion, in Liver, Cell Line, Tumor (PMID 37209385)
- Chloroquine results in decreased autophagosome-lysosome fusion, in Hep G2 Cells (PMID 28275691, 37209385)
- Chloroquine results in decreased autophagosome-lysosome fusion, in HeLa Cells (PMID 29940786)
- Chloroquine results in decreased autophagosome-lysosome fusion, in Liver, Cell Line, Tumor (PMID 37209385)
- Chloroquine results in decreased autophagosome membrane disassembly, in Hep G2 Cells (PMID 25943029)
- [Chloroquine co-treated with allyl sulfide] results in increased autophagosome organization, in Hep G2 Cells (PMID 37209385)
- [Chloroquine co-treated with allyl sulfide] results in increased autophagosome organization, in Liver, Cell Line, Tumor (PMID 37209385)
- Chloroquine results in increased autophagosome organization, in Hep G2 Cells (PMID 37209385)
- Chloroquine results in increased autophagosome organization, in Liver, Cell Line, Tumor (PMID 37209385)
- [BCR protein mutant form co-treated with Chloroquine] results in increased autophagy, in K562 Cells (PMID 23211037)
- Chloroquine analog results in decreased autophagy, in Cell Line, Tumor (PMID 30442709)
- [[Chloroquine co-treated with dactolisib] results in increased protein lipidation] which results in increased autophagy, in Brain, Cell Line, Tumor (PMID 23151917)
- [Chloroquine co-treated with Sirolimus] results in increased autophagy, in Neurons, Cell Line, Tumor (PMID 32382956)
- [Chloroquine co-treated with tris(1,3-dichloro-2-propyl)phosphate] results in increased autophagy, in Neurons, Cell Line, Tumor (PMID 28025121)
- Chloroquine inhibits the reaction [Butyric Acid results in increased autophagy], in HCT116 Cells (PMID 26784903)
- Chloroquine inhibits the reaction [Butyric Acid results in increased autophagy], in HT29 Cells (PMID 26784903)
- Chloroquine inhibits the reaction [Camptothecin results in increased autophagy], in MCF-7 Cells (PMID 22927544)
- Chloroquine inhibits the reaction [Cisplatin results in increased autophagy], in Hep G2 Cells (PMID 30550853)
- Chloroquine inhibits the reaction [Fenretinide results in increased autophagy], in HeLa Cells (PMID 20637870)
- Chloroquine inhibits the reaction [[hydroquinone results in increased autophagy] which results in increased abundance of monodansylcadaverine], in Spleen, Lymphocytes, Cell Line (PMID 37148176)
- Chloroquine inhibits the reaction [Tetradecanoylphorbol Acetate results in increased autophagy], in K562 Cells (PMID 18823378)
- Chloroquine inhibits the reaction [[THRA protein co-treated with Triiodothyronine] results in increased autophagy], in Hep G2 Cells (PMID 24262987)
- Chloroquine promotes the reaction [Arsenic Trioxide results in increased autophagy], in B-Lymphocytes, Cell Line, Tumor (PMID 30338810)
- Chloroquine promotes the reaction [fosbretabulin results in increased autophagy], in Bone and Bones, Cell Line, Tumor (PMID 28906492)
- Chloroquine promotes the reaction [[fosbretabulin results in increased autophagy] which results in increased lipidation of MAP1LC3B protein], in Bone and Bones, Cell Line, Tumor (PMID 28906492)
- Chloroquine promotes the reaction [sodium arsenite results in increased autophagy], in Hepatic Stellate Cells, Cell Line, Transformed (PMID 38477077)
- Chloroquine results in decreased autophagy, in Lung, Cell Line, Tumor (PMID 21655094)
- Chloroquine results in decreased autophagy, in K562 Cells (PMID 20699667)
- Chloroquine results in decreased autophagy, in Jurkat Cells (PMID 20543569)
- Chloroquine results in decreased autophagy, in Hep G2 Cells (PMID 25078063)
- Chloroquine results in decreased autophagy, in Pluripotent Stem Cells, Neurons, Cell Line (PMID 26610207)
- [Chloroquine results in decreased autophagy] promotes the reaction [Erlotinib Hydrochloride results in increased cell death], in Lung, Cell Line, Tumor (PMID 21655094)
- [Chloroquine results in decreased autophagy] promotes the reaction [Gefitinib results in increased cell death], in Lung, Cell Line, Tumor (PMID 21655094)
- Chloroquine results in increased autophagy, in Myeloid Cells, Cell Line, Tumor (PMID 17495516)
- Chloroquine results in increased autophagy, in B-Lymphocytes, Cell Line, Tumor (PMID 30338810)
- Chloroquine results in increased autophagy, in Bone and Bones, Cell Line, Tumor (PMID 28906492)
- [Chloroquine results in increased autophagy] which results in increased lipidation of MAP1LC3B protein, in Bone and Bones, Cell Line, Tumor (PMID 28906492)
- [Chloroquine results in increased protein lipidation] which results in increased autophagy, in Brain, Cell Line, Tumor (PMID 23151917)
- [Chloroquine results in increased susceptibility to Imatinib Mesylate] which results in increased autophagy, in K562 Cells (PMID 29890129)
- [Imatinib Mesylate co-treated with Chloroquine] results in increased autophagy, in K562 Cells (PMID 23211037)
- PPT1 gene mutant form inhibits the reaction [Chloroquine analog results in decreased autophagy], in Cell Line, Tumor (PMID 30442709)
- Chloroquine results in decreased cAMP biosynthetic process, in Kidney Medulla (PMID 22791344)
- Chloroquine results in decreased cardiac muscle cell contraction, in Induced Pluripotent Stem Cells, Myocytes, Cardiac (PMID 25538221)
- Chloroquine inhibits the reaction [sodium arsenite results in increased cell-cell adhesion], in Hepatic Stellate Cells, Cell Line, Transformed (PMID 38477077)
- [Chloroquine results in increased susceptibility to trametinib] which results in decreased cell chemotaxis, in Melanocytes, Cell Line, Tumor (PMID 30339727)
- Chloroquine results in decreased cell cycle, in Breast, Epithelial Cells, Cell Line (PMID 18089834)
- Chloroquine results in decreased cell cycle, in Breast, Cell Line, Tumor (PMID 12243503)
- Atorvastatin promotes the reaction [Chloroquine results in increased cell death], in Urinary Bladder, Cell Line, Tumor (PMID 26853465)
- [benzyloxycarbonylleucyl-leucyl-leucine aldehyde co-treated with Chloroquine] promotes the reaction [alpha-pyrrolidinononanophenone results in increased cell death], in Neurons, Cell Line, Tumor (PMID 28578026)
- BID protein affects the reaction [[capivasertib co-treated with Chloroquine] results in increased cell death], in Urinary Bladder, Cell Line, Tumor (PMID 26853465)
- BID protein affects the reaction [[vistusertib co-treated with Chloroquine] results in increased cell death], in Urinary Bladder, Cell Line, Tumor (PMID 26853465)
- CA 074 methyl ester inhibits the reaction [[vistusertib co-treated with Chloroquine] results in increased cell death], in Urinary Bladder, Cell Line, Tumor (PMID 26853465)
- capivasertib affects the reaction [Chloroquine results in increased cell death], in Urinary Bladder, Cell Line, Tumor (PMID 26853465)
- [capivasertib co-treated with Chloroquine] results in increased cell death, in Urinary Bladder, Cell Line, Tumor (PMID 26853465)
- Chloroquine inhibits the reaction [cryptotanshinone results in increased cell death], in Colon, Cell Line, Tumor (PMID 28600121)
- Chloroquine promotes the reaction [alpha-pyrrolidinononanophenone results in increased cell death], in Neurons, Cell Line, Tumor (PMID 28578026)
- Chloroquine promotes the reaction [benzyloxycarbonyl-valyl-alanyl-aspartic acid results in increased cell death], in U937 Cells (PMID 18253089)
- Chloroquine promotes the reaction [cucurbitacin E results in increased cell death], in Lung, Cell Line, Tumor (PMID 27106530)
- Chloroquine promotes the reaction [Glycochenodeoxycholic Acid results in increased cell death], in Liver, Cell Line (PMID 32439580)
- Chloroquine promotes the reaction [Imatinib Mesylate results in increased cell death], in K562 Cells (PMID 18823378)
- Chloroquine promotes the reaction [morusin results in increased cell death], in Ovary, Epithelial Cells, Cell Line, Tumor (PMID 29421517)
- Chloroquine results in increased cell death, in K562 Cells (PMID 18823378)
- Chloroquine results in increased cell death, in Urinary Bladder, Cell Line, Tumor (PMID 26853465)
- Cholesterol inhibits the reaction [[capivasertib co-treated with Chloroquine] results in increased cell death], in Urinary Bladder, Cell Line, Tumor (PMID 26853465)
- Cholesterol inhibits the reaction [Chloroquine results in increased cell death], in Urinary Bladder, Cell Line, Tumor (PMID 26853465)
- Cholesterol inhibits the reaction [[vistusertib co-treated with Chloroquine] results in increased cell death], in Urinary Bladder, Cell Line, Tumor (PMID 26853465)
- CTSB protein affects the reaction [[capivasertib co-treated with Chloroquine] results in increased cell death], in Urinary Bladder, Cell Line, Tumor (PMID 26853465)
- CTSB protein affects the reaction [[vistusertib co-treated with Chloroquine] results in increased cell death], in Urinary Bladder, Cell Line, Tumor (PMID 26853465)
- DHCR7 protein affects the reaction [Chloroquine results in increased cell death], in Urinary Bladder, Cell Line, Tumor (PMID 26853465)
- HMGCS1 protein affects the reaction [Chloroquine results in increased cell death], in Urinary Bladder, Cell Line, Tumor (PMID 26853465)
- palbociclib inhibits the reaction [Chloroquine results in increased cell death], in Urinary Bladder, Cell Line, Tumor (PMID 26853465)
- vistusertib affects the reaction [Chloroquine results in increased cell death], in Urinary Bladder, Cell Line, Tumor (PMID 26853465)
- [vistusertib co-treated with Chloroquine] results in increased cell death, in Urinary Bladder, Cell Line, Tumor (PMID 26853465)
- Chloroquine results in increased cell differentiation, in Breast, Cell Line, Tumor (PMID 12243503)
- [Chloroquine co-treated with flavokawain B] results in decreased cell growth, in Neurons, Cell Line, Tumor (PMID 30025493)
- Chloroquine promotes the reaction [Arsenic Trioxide results in decreased cell growth], in B-Lymphocytes, Cell Line, Tumor (PMID 30338810)
- Chloroquine promotes the reaction [Biological Products results in decreased cell growth], in K562 Cells (PMID 30465897)
- Chloroquine promotes the reaction [Sorafenib results in decreased cell growth], in Liver, Cell Line, Tumor (PMID 21858812)
- Chloroquine promotes the reaction [vandetanib results in decreased cell growth], in Brain, Cell Line, Tumor (PMID 23799852)
- Chloroquine results in decreased cell growth, in B-Lymphocytes, Cell Line, Tumor (PMID 30338810)
- Chloroquine results in decreased cell growth, in Hep G2 Cells (PMID 24990399)
- Chloroquine results in decreased cell growth, in Liver, Cell Line, Tumor (PMID 24990399)
- [Chloroquine results in increased susceptibility to Imatinib Mesylate] which results in decreased cell growth, in K562 Cells (PMID 29890129)
- [Chloroquine results in increased susceptibility to isobavachalcone] which results in decreased cell growth, in U937 Cells (PMID 30890322)
- [Chloroquine results in increased susceptibility to isobavachalcone] which results in decreased cell growth, in Blood, Cell Line, Tumor (PMID 30890322)
- [Chloroquine co-treated with BCR protein] results in decreased cell population proliferation, in K562 Cells (PMID 23211037)
- Chloroquine inhibits the reaction [(1,2-bis(1,2-benzisoselenazolone-3(2H)-ketone))ethane promotes the reaction [Sodium Selenite results in decreased cell population proliferation]], in A549 Cells (PMID 28757135)
- Chloroquine inhibits the reaction [allyl sulfide results in increased cell population proliferation], in Liver, Cell Line, Tumor (PMID 37209385)
- Chloroquine inhibits the reaction [betulin results in decreased cell population proliferation], in Bone and Bones, Cell Line, Tumor (PMID 32190974)
- Chloroquine inhibits the reaction [doramectin results in decreased cell population proliferation], in Brain, Cell Line, Tumor (PMID 35137919)
- Chloroquine inhibits the reaction [IL2 results in increased cell population proliferation], in T-Lymphocytes (PMID 7554381)
- Chloroquine inhibits the reaction [Prazosin results in decreased cell population proliferation], in K562 Cells (PMID 26449523)
- Chloroquine inhibits the reaction [Prazosin results in decreased cell population proliferation], in Blood, Cell Line, Tumor (PMID 26449523)
- Chloroquine inhibits the reaction [Prazosin results in decreased cell population proliferation], in Thyroid Gland, Cell Line, Tumor (PMID 26449523)
- Chloroquine inhibits the reaction [Sodium Selenite promotes the reaction [(1,2-bis(1,2-benzisoselenazolone-3(2H)-ketone))ethane results in decreased cell population proliferation]], in A549 Cells (PMID 28757135)
- Chloroquine promotes the reaction [allyl sulfide results in decreased cell population proliferation], in Hep G2 Cells (PMID 37209385)
- Chloroquine promotes the reaction [BCR protein mutant form results in decreased cell population proliferation], in K562 Cells (PMID 23211037)
- Chloroquine promotes the reaction [flavokawain B results in decreased cell population proliferation], in Neurons, Cell Line, Tumor (PMID 30025493)
- Chloroquine promotes the reaction [Fluorouracil results in decreased cell population proliferation], in Stomach, Stem Cells (PMID 29917191)
- Chloroquine promotes the reaction [Hydrogen Peroxide promotes the reaction [[ferric ammonium citrate results in increased abundance of Iron] which results in decreased cell population proliferation]], in Endometrium, Stromal Cells, Cells, Cultured (PMID 34826546)
- Chloroquine promotes the reaction [palmitoyl glycerol results in decreased cell population proliferation], in A549 Cells (PMID 37466199)
- Chloroquine promotes the reaction [palmitoyl glycerol results in decreased cell population proliferation], in Lung, Cell Line, Tumor (PMID 37466199)
- Chloroquine promotes the reaction [Sunitinib results in decreased cell population proliferation], in MCF-7 Cells (PMID 24751611)
- Chloroquine promotes the reaction [Sunitinib results in decreased cell population proliferation], in Breast, Cell Line, Tumor (PMID 24751611)
- Chloroquine promotes the reaction [Sunitinib results in decreased cell population proliferation], in HeLa Cells (PMID 24751611)
- Chloroquine promotes the reaction [Sunitinib results in decreased cell population proliferation], in Caco-2 Cells (PMID 24751611)
- Chloroquine promotes the reaction [Sunitinib results in decreased cell population proliferation], in HCT116 Cells (PMID 24751611)
- Chloroquine promotes the reaction [Sunitinib results in decreased cell population proliferation], in Hep G2 Cells (PMID 24751611)
- Chloroquine promotes the reaction [Sunitinib results in decreased cell population proliferation], in Larynx, Cell Line, Tumor (PMID 24751611)
- Chloroquine promotes the reaction [Sunitinib results in decreased cell population proliferation], in Prostate, Cell Line, Tumor (PMID 24751611)
- Chloroquine results in decreased cell population proliferation, in T-Lymphocytes (PMID 7554381)
